Cytochrome b (gene CYTB, UniProt Q45LP2, BMDBP01518)

Organism: Bos taurus
Type: enzyme
General function: Energy production and conversion
Specific function: Component of the ubiquinol-cytochrome c reductase complex (complex III or cytochrome b-c1 complex) that is part of the mitochondrial respiratory chain. The b-c1 complex mediates electron transfer from ubiquinol to cytochrome c. Contributes to the generation of a proton gradient across the mitochondrial membrane that is then used for ATP synthesis.

Associated metabolites
Heme